Mitochondrial Impairment Caused by Mutant Huntingtin
The interrelationship between mitochondrial dysfunction and transcriptional dysregulation in Huntington disease. Youngnam N. Jin, et al. J Bioenerg Biomembr. ;42(3):199-205. PMC2913874, F1

Schematic Diagram of Mitochondrial Impairment Caused by Mutant Huntingtin. Mutant huntingtin (mHtt) enhances the activities of: (1) NMDA receptors (NMDARs), especially those containing NR2B subunit via increased receptor trafficking, (2) voltage-gated Ca2+ channels (VGCC) via association with mHtt at the cellular membrane, and (3) type 1 inositol 1,4,5-trisphosphate (InsP3) receptor (InsP3R1) via direct interaction with mHtt in the endoplasmic reticulum (ER), effects that lead to increased Ca2+ loading. mHtt translocates into nucleus and interferes with CREB-dependent transcriptional processes by binding to CREB-binding protein (CBP) and TBP-associated factor 4 (TAF4), which at least in part leads to transcriptional down-regulation of peroxisome proliferator-activated receptor γ (PPARα) coactivator-1α (PGC-1α). Impairment of the PGC-1α pathway by mHtt may give rise to the decreased activity of PPARγ. Since PGC-1α and PPARγ play a pivotal role in mitochondrial biogenesis and respiration, energy metabolism, thermogenesis, and detoxification of reactive oxygen species (ROS), the defects in PGC-1α/PPARγ pathway is likely in turn to contribute to mitochondrial impairment in HD. As a result of increased Ca2+ loading and impaired transcriptional processes, mitochondria in HD undergo functional deficits including Ca2+ handing defects, a decrease in ATP production, an increased sensitivity of mitochondrial membrane potential (ΔΨm) loss to Ca2+ loading, and a decrease in ROS defense
